# AREG-EGFR-RAS-ERK signaling pathway
KEGG network element N00279, Homo sapiens
Type: Reference

## Definition
AREG -> EGFR -> GRB2 -> SOS -> RAS -> RAF -> MEK -> ERK

## Steps
(1) AREG activates EGFR.
(2) EGFR activates GRB2.
(3) GRB2 activates SOS (SOS1, SOS2).
(4) SOS activates RAS (HRAS, KRAS, NRAS).
(5) RAS activates RAF (ARAF, BRAF, RAF1).
(6) RAF activates MEK (MAP2K1, MAP2K2).
(7) MEK activates ERK (MAPK1, MAPK3).

## Genes
AREG; amphiregulin (GeneID 374)
EGFR; epidermal growth factor receptor (GeneID 1956)
GRB2; growth factor receptor bound protein 2 (GeneID 2885)
SOS1; SOS Ras/Rac guanine nucleotide exchange factor 1 (GeneID 6654)
SOS2; SOS Ras/Rho guanine nucleotide exchange factor 2 (GeneID 6655)
HRAS; HRas proto-oncogene, GTPase (GeneID 3265)
KRAS; KRAS proto-oncogene, GTPase (GeneID 3845)
NRAS; NRAS proto-oncogene, GTPase (GeneID 4893)
ARAF; A-Raf proto-oncogene, serine/threonine kinase (GeneID 369)
BRAF; B-Raf proto-oncogene, serine/threonine kinase (GeneID 673)
RAF1; Raf-1 proto-oncogene, serine/threonine kinase (GeneID 5894)
MAP2K1; mitogen-activated protein kinase kinase 1 (GeneID 5604)
MAP2K2; mitogen-activated protein kinase kinase 2 (GeneID 5605)
MAPK1; mitogen-activated protein kinase 1 (GeneID 5594)
MAPK3; mitogen-activated protein kinase 3 (GeneID 5595)

## Network maps
Colorectal cancer (nt06260)
ERK signaling (cancer) (nt06210)

## Pathways
MAPK signaling pathway (hsa04010)

## References
Marmor MD et al. Signal transduction and oncogenesis by ErbB/HER receptors. Int J Radiat Oncol Biol Phys 58:903-13 (2004) doi:10.1016/j.ijrobp.2003.06.002
Yarden Y and Sliwkowski MX. Untangling the ErbB signalling network. Nat Rev Mol Cell Biol 2:127-37 (2001) doi:10.1038/35052073
Scaltriti M and Baselga J. The epidermal growth factor receptor pathway: a model for targeted therapy. Clin Cancer Res 12:5268-72 (2006) doi:10.1158/1078-0432.CCR-05-1554
